7,8-dihydroneopterin triphosphate biosynthesis in Xylella fastidiosa (strain Temecula1 / ATCC 700964)

Class: Cofactor biosynthesis

Sub-pathway: 7,8-dihydroneopterin triphosphate from GTP
Step 1 of 1: GTP cyclohydrolase 1, gene folE (PD_0823), UniProt Q87D63, EC 3.5.4.16
  GTP + H2O = 7,8-dihydroneopterin 3'-triphosphate + formate + H(+) [RHEA:17473]
  Evidence for the pathway: by sequence model
Step 1 of 1: GTP cyclohydrolase FolE2, gene folE2 (PD_0781), UniProt Q87DA5, EC 3.5.4.16
  GTP + H2O = 7,8-dihydroneopterin 3'-triphosphate + formate + H(+) [RHEA:17473]
  Function: Converts GTP to 7,8-dihydroneopterin triphosphate.
  Evidence for the pathway: by sequence model
